The beta-Coronavirus Non-Structural NS3a protein (NS3a) Family (TC 9.B.377)

Transporter Classification Database family. Class 9: Incompletely Characterized Transport Systems; subclass 9.B: Putative transport proteins.

The Coronavirus Non-Structural NS3a protein (NS3a) Family

This family consists of protein of about 100 aas with one N-terminal TMS.